Kinetic measurements of one enzymatic reaction
Bacillus subtilis: glyceraldehyde-3-phosphate dehydrogenase (NAD(P)+) (phosphorylating) (EC 1.2.1.59), gapB (O34425). Source: Two glyceraldehyde-3-phosphate dehydrogenases with opposite physiological roles in a nonphotosynthetic bacterium (PMID 10799476).
  forward direction; rate law Michaelis-Menten; recombinant; pH 9.2, 25 °C; kcat 1 s^-1, kcat/Km(NAD+) 180 M^-1 s^-1, Km(NAD+) 0.0057 M
Entamoeba histolytica: glyceraldehyde-3-phosphate dehydrogenase (phosphorylating) (EC 1.2.1.12).
  reverse direction; rate law Michaelis-Menten; recombinant; pH 6, 37 °C; concentration(3-Phospho-D-glyceroyl phosphate) 0.0001 to 0.01 M, kcat 104 s^-1, concentration(NADH) 0.00015 M, Vmax 0.0006667 ± 0.0003 mol s^-1 g^-1, Km(3-Phospho-D-glyceroyl phosphate) 0.00057 M, kcat/Km(D-Glyceraldehyde 3-phosphate) 1.8e-07 M^-1 s^-1
  forward direction; rate law Michaelis-Menten; recombinant; pH 7, 37 °C; kcat/Km(D-Glyceraldehyde 3-phosphate) 2.1e-06 M^-1 s^-1, Km(D-Glyceraldehyde 3-phosphate) 3.3e-05 M, kcat 70 s^-1, concentration(NAD+) 0.001 M, concentration(D-Glyceraldehyde 3-phosphate) 7e-05 to 0.002 M, Vmax 0.00045 ± 1.667e-05 mol s^-1 g^-1
  forward direction; rate law Michaelis-Menten; recombinant; pH 7, 37 °C; Vmax 0.00045 ± 1.667e-05 mol s^-1 g^-1, kcat 70 s^-1, concentration(NAD+) 1e-05 to 0.0015 M, concentration(D-Glyceraldehyde 3-phosphate) 0.001 M, Km(NAD+) 5.9e-05 M, kcat/Km(NAD+) 1.2e-06 M^-1 s^-1
Entamoeba histolytica: glyceraldehyde-3-phosphate dehydrogenase (phosphorylating) (EC 1.2.1.12), EHI_008200;EHI_167320;EHI_187020 (C4LVR9). Source: Glycolysis in Entamoeba histolytica (PMID 15794763).
  reverse direction; rate law Michaelis-Menten; recombinant; pH 7, 37 °C; concentration(3-Phospho-D-glyceroyl phosphate) 0.0001 to 0.01 M, kcat/Km(3-Phospho-D-glyceroyl phosphate) 3.8e-07 M^-1 s^-1, kcat 94 s^-1, concentration(NADH) 0.00015 M, Vmax 0.0006 ± 0.00015 mol s^-1 g^-1, Km(3-Phospho-D-glyceroyl phosphate) 0.000246 M
  forward direction; rate law Michaelis-Menten; recombinant; pH 6, 37 °C; concentration(NAD+) 0.001 M, kcat/Km(D-Glyceraldehyde 3-phosphate) 7.9e-07 M^-1 s^-1, Km(D-Glyceraldehyde 3-phosphate) 4.3e-05 ± 1.7e-05 M, kcat 34 s^-1, concentration(D-Glyceraldehyde 3-phosphate) 7e-05 to 0.002 M, Vmax 0.0002167 ± 6.667e-05 mol s^-1 g^-1
  forward direction; rate law Michaelis-Menten; recombinant; pH 6, 37 °C; Vmax 0.0002167 ± 6.667e-05 mol s^-1 g^-1, concentration(D-Glyceraldehyde 3-phosphate) 0.001 M, Km(NAD+) 8.3e-05 M, concentration(NAD+) 1e-05 to 0.0015 M, kcat/Km(NAD+) 4.1e-07 M^-1 s^-1, kcat 34 s^-1
Geobacillus stearothermophilus: glyceraldehyde-3-phosphate dehydrogenase (phosphorylating) (EC 1.2.1.12), gap (P00362). Source: Two glyceraldehyde-3-phosphate dehydrogenases with opposite physiological roles in a nonphotosynthetic bacterium (PMID 10799476).
  forward direction; Km(NAD+) 0.001 M, kcat/Km(NAD+) 1.12e+05 M^-1 s^-1, kcat 112 s^-1
  forward direction; kcat 2.5 s^-1, kcat/Km(NAD+) 3300 M^-1 s^-1, Km(NAD+) 0.00075 M
Homo sapiens: glyceraldehyde-3-phosphate dehydrogenase (phosphorylating) (EC 1.2.1.12).
  forward direction; rate law Hill Cooperativity; Hill coefficient(D-Glyceraldehyde 3-phosphate) 1.2, S_half(D-Glyceraldehyde 3-phosphate) 0.00031 to 0.00033 M
  forward direction; rate law Hill Cooperativity; Hill coefficient(D-Glyceraldehyde 3-phosphate) 1.5, S_half(D-Glyceraldehyde 3-phosphate) 0.00031 to 0.00033 M
  forward direction; rate law Hill Cooperativity; S_half(NAD+) 0.00026 M, Hill coefficient(NAD+) 1.5
  forward direction; rate law Michaelis-Menten; pH 8.2, 25 °C; concentration(D-Glyceraldehyde 3-phosphate) 0 to 0.005 M, concentration(NAD+) 0.001 M, concentration(unknown compound) 0.007 mg/ml, Km(D-Glyceraldehyde 3-phosphate) 0.0001 M, concentration(Arsenate) 0.05 M
  forward direction; rate law Michaelis-Menten; pH 8.2, 25 °C; concentration(D-Glyceraldehyde 3-phosphate) 0.001 M, Km(D-Glyceraldehyde 3-phosphate) 3.07e-05 M, concentration(unknown compound) 0.008 mg/ml, concentration(NAD+) 0 to 0.08 M, concentration(Arsenate) 0.05 M
  forward direction; rate law Competitive inhibition; pH 8.2, 25 °C; concentration(NAD+) 0 to 0.05 M, concentration(unknown compound) 0.008 mg/ml, concentration(D-Glyceraldehyde 3-phosphate) 0.001 M, Ki(NADH) 3.25e-05 M, concentration(Arsenate) 0.05 M, concentration(NADH) 0 to 0.0001 M
  forward direction; rate law Competitive inhibition; pH 8.2, 25 °C; concentration(ATP) 0 to 0.006 M, concentration(NAD+) 0 to 0.05 M, concentration(D-Glyceraldehyde 3-phosphate) 0.001 M, Ki(ATP) 0.00261 M, concentration(unknown compound) 0.008 mg/ml, concentration(Arsenate) 0.05 M
Homo sapiens: glyceraldehyde-3-phosphate dehydrogenase (phosphorylating) (EC 1.2.1.12), GAPDH (P04406). Source: A comparative study of some of the enzymes involved in glucose metabolism of human diploid and SV40-transformed human diploid cells (PMID 4328735).
  forward direction; tissue lung; rate law Hill Cooperativity; S_half(NAD+) 7e-05 M, Hill coefficient(NAD+) 1
Jaculus orientalis: glyceraldehyde-3-phosphate dehydrogenase (phosphorylating) (EC 1.2.1.12), P80534. Source: Evidence for a posttranslational covalent modification of liver glyceraldehyde-3-phosphate dehydrogenase in hibernating jerboa (Jaculus orientalis) (PMID 8547342).
  forward direction; tissue liver; rate law Michaelis-Menten; pH 8.9, 30 °C; Km(D-Glyceraldehyde 3-phosphate) 0.0002 M, concentration(D-Glyceraldehyde 3-phosphate) 0 to 0.002 M, concentration(NAD+) 0.001 M, Vmax 1.142e-07 mol/s, specific enz. activity 2.5e-06 katal g^-1
  forward direction; tissue liver; rate law Michaelis-Menten; pH 8.9, 30 °C; Km(NAD+) 0.00016 M, Vmax 1.208e-07 mol/s, concentration(D-Glyceraldehyde 3-phosphate) 0.002 M, concentration(NAD+) 0 to 0.001 M, specific enz. activity 2.5e-06 katal g^-1
  forward direction; tissue liver; rate law Michaelis-Menten; pH 8.9, 30 °C; concentration(D-Glyceraldehyde 3-phosphate) 0.002 M, concentration(NAD+) 0.001 M, specific enz. activity 2.5e-06 katal g^-1, Vmax 1.335e-07 mol/s, Km(D-Glyceraldehyde 3-phosphate) 0.000105 M
  forward direction; tissue liver; rate law Michaelis-Menten; pH 8.9, 30 °C; concentration(NAD+) 0 to 0.001 M, Vmax 1.467e-07 mol/s, Km(NAD+) 8.5e-05 M, concentration(D-Glyceraldehyde 3-phosphate) 0.002 M, specific enz. activity 2.5e-06 katal g^-1
  forward direction; tissue liver; rate law Michaelis-Menten; pH 8.9, 30 °C; concentration(D-Glyceraldehyde 3-phosphate) 0 to 0.002 M, specific enz. activity 8.334e-07 katal g^-1, Km(D-Glyceraldehyde 3-phosphate) 0.00025 M, concentration(NAD+) 0.001 M, Vmax 4.167e-08 mol/s
  forward direction; tissue liver; rate law Michaelis-Menten; pH 8.9, 30 °C; Km(NAD+) 0.000165 M, Vmax 4.483e-08 mol/s, concentration(NAD+) 0 to 0.001 M, specific enz. activity 8.334e-07 katal g^-1, concentration(D-Glyceraldehyde 3-phosphate) 0.002 M
  forward direction; tissue liver; rate law Michaelis-Menten; pH 8.9, 30 °C; Vmax 4.75e-08 mol/s, concentration(D-Glyceraldehyde 3-phosphate) 0 to 0.002 M, Km(D-Glyceraldehyde 3-phosphate) 0.00013 M, specific enz. activity 8.334e-07 katal g^-1, concentration(NAD+) 0.001 M
  forward direction; tissue liver; rate law Michaelis-Menten; pH 8.9, 30 °C; Km(NAD+) 9.5e-05 M, Vmax 5.05e-08 mol/s, specific enz. activity 8.334e-07 katal g^-1, concentration(D-Glyceraldehyde 3-phosphate) 0.002 M, concentration(NAD+) 0 to 0.001 M
Lactococcus lactis subsp. cremoris: glyceraldehyde-3-phosphate dehydrogenase (phosphorylating) (EC 1.2.1.12). Source: Regulation of pyruvate metabolism in Lactococcus lactis depends on the imbalance between catabolism and anabolism (PMID 11369999).
  forward direction; pH 7.2, 30 °C; concentration(NAD+) 0.001 M, concentration(D-Glyceraldehyde 3-phosphate) 0.002 M, Km(D-Glyceraldehyde 3-phosphate) 0.0004 M
Lactococcus lactis subsp. lactis: glyceraldehyde-3-phosphate dehydrogenase (phosphorylating) (EC 1.2.1.12).
  forward direction; pH 7.2, 30 °C; Vmax 3e-05 mol s^-1 g^-1, Km(D-Glyceraldehyde 3-phosphate) 0.0003 M, concentration(D-Glyceraldehyde 3-phosphate) 0.002 M, concentration(NAD+) 0.001 M
  forward direction; pH 7.2, 30 °C; Km(D-Glyceraldehyde 3-phosphate) 0.001 M, Km(NAD+) 0.00025 M, concentration(D-Glyceraldehyde 3-phosphate) 0 to 0.006 M, concentration(NAD+) 0 to 0.005 M
  forward direction; rate law Inhibition; pH 7.2, 30 °C; concentration(NAD+) 0.005 M, concentration(Iodoacetic acid) 0 to 0.001 M, concentration(D-Glyceraldehyde 3-phosphate) 0.006 M, Ki(Iodoacetic acid) 0.00013 M
  forward direction; pH 7.2, 30 °C; Km(NAD+) 0.0002 M, kcat 70 s^-1, Km(D-Glyceraldehyde 3-phosphate) 0.0005 M, concentration(D-Glyceraldehyde 3-phosphate) 0 to 0.006 M, concentration(NAD+) 0 to 0.005 M
  forward direction; pH 7.2, 30 °C; Km(Phosphate) 0.024 M
  forward direction; rate law Competitive inhibition; pH 7.2, 30 °C; Ki(NADH) 2e-05 M, concentration(NAD+) 0.01 M
Methanothermus fervidus: glyceraldehyde-3-phosphate dehydrogenase (NAD(P)+) (phosphorylating) (EC 1.2.1.59), gap (P10618). Source: Purification and characterization of D-glyceraldehyde-3-phosphate dehydrogenase from the thermophilic archaebacterium Methanothermus fervidus (PMID 3569291).
  forward direction; rate law Michaelis-Menten; pH 8, 40 °C; concentration(D-Glyceraldehyde 3-phosphate) 0.002 M, concentration(NAD+) 0.001 M, Km(Phosphate) 0.053 M, Vmax 0.0002283 katal g^-1
  reverse direction; rate law Michaelis-Menten; pH 8, 40 °C; concentration(NADH) 0 to 0.001 M, Vmax 0.00021 katal g^-1, Km(NADH) 6.6e-05 M, concentration(3-Phospho-D-glyceroyl phosphate) 0.0007 M
Mus musculus: glyceraldehyde-3-phosphate dehydrogenase (phosphorylating) (EC 1.2.1.12).
  forward direction; pH 7, 26 °C; Km(NAD+) 2.2e-05 M, concentration(Phosphate) 0.005 M, concentration(D-Glyceraldehyde 3-phosphate) 9e-06 M
  forward direction; pH 7, 28 °C; concentration(D-Glyceraldehyde 3-phosphate) 9e-06 M, concentration(NAD+) 0.0002 M, Km(Phosphate) 0.0004 M
  forward direction; pH 7, 28 °C; Km(Phosphate) 0.0022 M, concentration(NAD+) 0.0002 M, concentration(D-Glyceraldehyde 3-phosphate) 0.00044 M
  forward direction; pH 7.4; concentration(D-Glyceraldehyde 3-phosphate) 2e-05 to 0.00015 M, concentration(Phosphate) 0.05 M, concentration(NAD+) 0.001 M, Km(D-Glyceraldehyde 3-phosphate) 5e-05 M, specific enz. activity 0.01703 mol s^-1 g^-1
  forward direction; pH 6.8; Km(D-Glyceraldehyde 3-phosphate) 7e-05 M, concentration(Phosphate) 0.05 M, concentration(D-Glyceraldehyde 3-phosphate) 2e-05 to 0.00015 M, specific enz. activity 0.01703 mol s^-1 g^-1, concentration(NAD+) 0.001 M
  forward direction; pH 7.4; concentration(NAD+) 0 to 0.001 M, Km(NAD+) 8e-05 M, concentration(D-Glyceraldehyde 3-phosphate) 0.0005 M, concentration(Phosphate) 0.05 M, specific enz. activity 0.01703 mol s^-1 g^-1
  forward direction; pH 8.5; Km(Phosphate) 0.0022 M, concentration(D-Glyceraldehyde 3-phosphate) 0.0005 M, concentration(Phosphate) 0 to 0.05 M, specific enz. activity 0.01703 mol s^-1 g^-1, concentration(NAD+) 0.001 M
  forward direction; pH 7.4; specific enz. activity 0.01703 mol s^-1 g^-1, concentration(Phosphate) 0 to 0.05 M, Km(Phosphate) 0.0047 M, concentration(D-Glyceraldehyde 3-phosphate) 0.0005 M, concentration(NAD+) 0.001 M
  forward direction; rate law Mixed inhibition; pH 8.4; concentration(Phosphate) 0.05 M, concentration(NAD+) 0 to 0.001 M, concentration(ATP) 0.005 M, concentration(D-Glyceraldehyde 3-phosphate) 0.0005 M, Km(NAD+) 7e-05 M
  forward direction; rate law Competitive product inhibition; pH 8.4; concentration(Phosphate) 0.05 M, Ki(NADH) 1e-05 M, concentration(D-Glyceraldehyde 3-phosphate) 0.0005 M, concentration(NAD+) 0 to 0.001 M, concentration(NADH) 0 to 4e-05 M
  forward direction; rate law Competitive product inhibition; pH 8.4; concentration(NADH) 1.6e-05 M, concentration(D-Glyceraldehyde 3-phosphate) 0.0005 M, Km(NAD+) 0.0003 M, concentration(NAD+) 0 to 0.001 M, concentration(Phosphate) 0.05 M
  forward direction; rate law Noncompetitive product inhibition; pH 8.4; Ki(NADH) 1.2e-06 M, concentration(NAD+) 0.001 M, concentration(D-Glyceraldehyde 3-phosphate) 2e-05 to 0.00015 M, concentration(NADH) 0 to 8.5e-05 M, concentration(Phosphate) 0.05 M
Mus musculus: glyceraldehyde-3-phosphate dehydrogenase (phosphorylating) (EC 1.2.1.12). Source: Glyceraldehyde-3-phosphate dehydrogenase from Ehrlich ascites carcinoma cells its possible role in the high glycolysis of malignant cells (PMID 10336623).
  forward direction; tissue Ehrlich ascites tumor cell; pH 8.5; concentration(NAD+) 0.001 M, Km(D-Glyceraldehyde 3-phosphate) 4e-05 M, specific enz. activity 0.01703 mol s^-1 g^-1, concentration(Phosphate) 0.05 M, concentration(D-Glyceraldehyde 3-phosphate) 2e-05 to 0.00015 M
  forward direction; tissue Ehrlich ascites tumor cell; pH 6.8; concentration(D-Glyceraldehyde 3-phosphate) 0.0005 M, Km(NAD+) 0.00125 M, concentration(Phosphate) 0.05 M, specific enz. activity 0.01703 mol s^-1 g^-1, concentration(NAD+) 0 to 0.001 M
  forward direction; tissue Ehrlich ascites tumor cell; pH 8.5; concentration(Phosphate) 0.05 M, Km(NAD+) 4e-05 M, concentration(D-Glyceraldehyde 3-phosphate) 0.0005 M, concentration(NAD+) 0 to 0.001 M, specific enz. activity 0.01703 mol s^-1 g^-1
  forward direction; tissue Ehrlich ascites tumor cell; inhibited by ATP; rate law Mixed inhibition; pH 8.4; concentration(Phosphate) 0.05 M, concentration(NAD+) 0 to 0.001 M, concentration(ATP) 0 to 0.005 M, Ki(ATP) 0.0076 to 0.0078 M, concentration(D-Glyceraldehyde 3-phosphate) 0.0005 M
  forward direction; tissue Ehrlich ascites tumor cell; inhibited by ATP; rate law Noncompetitive inhibition; pH 8.4; Ki(ATP) 0.0192 M, concentration(Phosphate) 0.05 M, concentration(NAD+) 0.001 M, concentration(D-Glyceraldehyde 3-phosphate) 2e-05 to 0.00015 M, concentration(ATP) 0 to 0.005 M
  forward direction; tissue Ehrlich ascites tumor cell; rate law Competitive product inhibition; pH 7.4; concentration(Phosphate) 0.05 M, concentration(NAD+) 0 to 0.001 M, concentration(D-Glyceraldehyde 3-phosphate) 0.0005 M, concentration(NADH) 0 to 4e-05 M, Ki(NADH) 7e-06 M
  forward direction; tissue Ehrlich ascites tumor cell; rate law Competitive product inhibition; pH 8.4; concentration(NADH) 4e-05 M, concentration(NAD+) 0 to 0.001 M, concentration(D-Glyceraldehyde 3-phosphate) 0.0005 M, Km(NAD+) 0.0004 M, concentration(Phosphate) 0.05 M
  forward direction; tissue Ehrlich ascites tumor cell; rate law Noncompetitive product inhibition; pH 7.4; concentration(NAD+) 0.001 M, Ki(NADH) 8e-06 M, concentration(D-Glyceraldehyde 3-phosphate) 2e-05 to 0.00015 M, concentration(NADH) 0 to 8.5e-05 M, concentration(Phosphate) 0.05 M
Mus musculus: glyceraldehyde-3-phosphate dehydrogenase (phosphorylating) (EC 1.2.1.12). Source: THE RELATIONSHIPS BETWEEN SUBSTRATES AND ENZYMES OF GLYCOLYSIS IN BRAIN (PMID 14114860).
  forward direction; tissue brain; pH 7, 38 °C; concentration(Phosphate) 0.005 M, Km(D-Glyceraldehyde 3-phosphate) 4.4e-05 M, concentration(NAD+) 0.0002 M
Mus musculus: glyceraldehyde-3-phosphate dehydrogenase (phosphorylating) (EC 1.2.1.12), Gapdh (P16858). Source: Increased glucose metabolism and ATP level in brain tissue of Huntington's disease transgenic mice (PMID 18721135).
  forward direction; tissue brain; Vmax 1.967e-05 ± 3.167e-06 mol s^-1 g^-1
  forward direction; tissue brain; Vmax 1.428e-05 ± 1.05e-06 mol s^-1 g^-1
  forward direction; tissue brain; Vmax 1.127e-05 ± 5e-07 mol s^-1 g^-1
  forward direction; tissue brain; Vmax 6.467e-06 ± 2.833e-07 mol s^-1 g^-1
Oncorhynchus mykiss: glyceraldehyde-3-phosphate dehydrogenase (phosphorylating) (EC 1.2.1.12).
  forward direction; rate law Michaelis-Menten; pH 7.6, 7 °C; concentration(D-Glyceraldehyde 3-phosphate) 5e-05 to 0.0005 M, Vmax 0.0008467 ± 0.000175 mol s^-1 g^-1, concentration(NAD+) 0.01 M, Km(D-Glyceraldehyde 3-phosphate) 0.000469 ± 0.000148 M
  forward direction; rate law Michaelis-Menten; pH 7.6, 12 °C; Km(D-Glyceraldehyde 3-phosphate) 0.000604 ± 0.000183 M, concentration(NAD+) 0.01 M, Vmax 0.001372 ± 0.000185 mol s^-1 g^-1, concentration(D-Glyceraldehyde 3-phosphate) 5e-05 to 0.0005 M
  forward direction; rate law Michaelis-Menten; pH 7.6, 27 °C; concentration(NAD+) 0.01 M, Vmax 0.00425 ± 0.001392 mol s^-1 g^-1, concentration(D-Glyceraldehyde 3-phosphate) 5e-05 to 0.0005 M, Km(D-Glyceraldehyde 3-phosphate) 0.000815 ± 0.000338 M
  forward direction; rate law Michaelis-Menten; pH 7.6, 17 °C; concentration(D-Glyceraldehyde 3-phosphate) 5e-05 to 0.0005 M, Km(D-Glyceraldehyde 3-phosphate) 0.000775 ± 0.000158 M, concentration(NAD+) 0.01 M, Vmax 0.002967 ± 9.183e-05 mol s^-1 g^-1
  forward direction; rate law Michaelis-Menten; pH 7.6, 22 °C; concentration(NAD+) 0.01 M, concentration(D-Glyceraldehyde 3-phosphate) 5e-05 to 0.0005 M, Km(D-Glyceraldehyde 3-phosphate) 0.000634 ± 3.6e-05 M, Vmax 0.003433 ± 0.0003617 mol s^-1 g^-1
  forward direction; rate law Michaelis-Menten; pH 7.6, 27 °C; concentration(NAD+) 0.01 M, Vmax 0.00505 ± 0.001717 mol s^-1 g^-1, concentration(D-Glyceraldehyde 3-phosphate) 5e-05 to 0.0005 M, Km(D-Glyceraldehyde 3-phosphate) 0.000792 ± 0.000183 M
Oncorhynchus mykiss: glyceraldehyde-3-phosphate dehydrogenase (phosphorylating) (EC 1.2.1.12), gapdh (O42259). Source: Modification of glyceraldehyde-3-phosphate dehydrogenase, EC 1.2.1.12, isolated from rainbow trout during acclimation at 5 or 15 degrees C--I. Changes in the activity of individual muscle isolates as evidence for variable adaptive responses (PMID 6509907).
  forward direction; tissue muscle; rate law Michaelis-Menten; pH 7.6, 17 °C; Km(D-Glyceraldehyde 3-phosphate) 0.000846 ± 0.000449 M, concentration(D-Glyceraldehyde 3-phosphate) 5e-05 to 0.0005 M, Vmax 0.0024 ± 0.00098 mol s^-1 g^-1, concentration(NAD+) 0.01 M
  forward direction; tissue muscle; rate law Michaelis-Menten; pH 7.6, 22 °C; Km(D-Glyceraldehyde 3-phosphate) 0.000806 ± 0.000401 M, Vmax 0.002817 ± 0.0008733 mol s^-1 g^-1, concentration(D-Glyceraldehyde 3-phosphate) 5e-05 to 0.0005 M, concentration(NAD+) 0.01 M
  forward direction; tissue muscle; rate law Michaelis-Menten; pH 7.6, 7 °C; concentration(D-Glyceraldehyde 3-phosphate) 5e-05 to 0.0005 M, Km(D-Glyceraldehyde 3-phosphate) 0.000864 ± 0.000386 M, Vmax 0.001733 ± 0.00094 mol s^-1 g^-1, concentration(NAD+) 0.01 M
  forward direction; tissue muscle; rate law Michaelis-Menten; pH 7.6, 12 °C; Vmax 0.001967 ± 0.000505 mol s^-1 g^-1, concentration(D-Glyceraldehyde 3-phosphate) 5e-05 to 0.0005 M, concentration(NAD+) 0.01 M, Km(D-Glyceraldehyde 3-phosphate) 0.000697 ± 0.000167 M
Oryctolagus cuniculus: glyceraldehyde-3-phosphate dehydrogenase (phosphorylating) (EC 1.2.1.12), GAPDH (P46406). Source: Regulation of glyceraldehyde 3-phosphate dehydrogenase by phosphocreatine and adenosine triphosphate. IV. Factors affecting in vivo control of enzymatic activity (PMID 4353270).
  forward direction; tissue muscle; inhibited by Phosphocreatine; rate law Competitive inhibition; pH 7.4, 25 °C; concentration(D-Glyceraldehyde 3-phosphate) 0.0002 M, Ki(Phosphocreatine) 0.008 M, concentration(unknown compound) 0.00015 mg/ml, concentration(NAD+) 0.0006 M, concentration(Phosphate) 0.01 M, concentration(Phosphocreatine) 0.0025 to 0.04 M
  forward direction; tissue muscle; pH 7.4, 25 °C; concentration(unknown compound) 0.00015 mg/ml, Km(D-Glyceraldehyde 3-phosphate) 7e-05 M, concentration(NAD+) 7.5e-05 to 0.0012 M, concentration(D-Glyceraldehyde 3-phosphate) 1.25e-05 to 0.0006 M, concentration(Phosphate) 0.01 M, Km(NAD+) 4.6e-05 M
  forward direction; tissue muscle; inhibited by Phosphocreatine; rate law Competitive inhibition; pH 7.4, 25 °C; concentration(Phosphate) 0.01 M, concentration(Phosphocreatine) 0.02 M, Km(D-Glyceraldehyde 3-phosphate) 0.0002 M, concentration(D-Glyceraldehyde 3-phosphate) 1.25e-05 to 0.0006 M, concentration(unknown compound) 0.00015 mg/ml, concentration(NAD+) 0.0006 M
  forward direction; tissue muscle; inhibited by Phosphocreatine; rate law Noncompetitive inhibition; pH 7.4, 25 °C; concentration(Phosphate) 0.01 M, concentration(Phosphocreatine) 0.02 M, Vmax 0.0008 mol s^-1 g^-1, concentration(unknown compound) 0.00015 mg/ml, concentration(NAD+) 7.5e-05 to 0.0012 M, concentration(D-Glyceraldehyde 3-phosphate) 0.0002 M, Km(NAD+) 4.6e-05 M
Oryza sativa: glyceraldehyde-3-phosphate dehydrogenase (phosphorylating) (EC 1.2.1.12).
  forward direction; rate law Michaelis-Menten; recombinant; pH 8.8, 25 °C; concentration(D-Glyceraldehyde 3-phosphate) 1.563e-05 to 0.002 M, kcat 122.2 s^-1, concentration(NAD+) 0.001 M, Km(D-Glyceraldehyde 3-phosphate) 0.000111 M, concentration(unknown compound) 0.0005 mg/ml
  forward direction; rate law Michaelis-Menten; recombinant; pH 8.8, 25 °C; concentration(D-Glyceraldehyde 3-phosphate) 0.002 M, Km(NAD+) 5.9e-05 M, concentration(unknown compound) 0.0005 mg/ml, concentration(NAD+) 7.81e-06 to 0.001 M, kcat 122.2 s^-1
  reverse direction; rate law Michaelis-Menten; recombinant; pH 7.6, 25 °C; kcat 73.56 s^-1, concentration(NADH) 0.000125 to 0.002 M, Km(NADH) 6.1e-05 M, concentration(unknown compound) 0.0035 mg/ml, concentration(3-Phospho-D-glyceroyl phosphate) 0.0002 M
  reverse direction; rate law Michaelis-Menten; recombinant; pH 7.6, 25 °C; Km(3-Phospho-D-glyceroyl phosphate) 3.6e-05 M, kcat 73.56 s^-1, concentration(3-Phospho-D-glyceroyl phosphate) 1e-07 to 0.0002 M, concentration(NADH) 0.002 M, concentration(unknown compound) 0.0035 mg/ml
Oryza sativa: glyceraldehyde-3-phosphate dehydrogenase (phosphorylating) (EC 1.2.1.12), GAPC1 (Q0J8A4). Source: Crystal structures of rice (Oryza sativa) glyceraldehyde-3-phosphate dehydrogenase complexes with NAD and sulfate suggest involvement of Phe37 in NAD binding for catalysis (PMID 22903596).
  forward direction; kcat 0.24 s^-1, concentration(D-Glyceraldehyde 3-phosphate) 1.563e-05 to 0.002 M, Km(D-Glyceraldehyde 3-phosphate) 0.000156 M, concentration(Enzyme) 0.01 mg/ml, concentration(NAD+) 0.001 M
Plasmodium falciparum: glyceraldehyde-3-phosphate dehydrogenase (phosphorylating) (EC 1.2.1.12). Source: Construction and validation of a detailed kinetic model of glycolysis in Plasmodium falciparum (PMID 25693925).
  forward direction; Kd(D-Glyceraldehyde 3-phosphate) 0.000917 M, Kd(NADH) 2.87e-05 M, Kd(1,3-Bisphospho-D-glycerate) 2.359e-05 M, Vmax 0.01094 M s^-1, Vmax 0.004053 M s^-1, Kd(NAD+) 0.0005662 M
Rattus norvegicus: glyceraldehyde-3-phosphate dehydrogenase (phosphorylating) (EC 1.2.1.12), Gapdh (P04797). Source: Enzymic determination of inorganic phosphate in the presence of creatine phosphate (PMID 5009289).
  forward direction; tissue muscle; rate law Michaelis-Menten; pH 7.6, 25 °C; Vmax 0.0006 katal g^-1, Km(Phosphate) 0.00048 M, concentration(unknown compound) 0.0167 mg/ml
Saccharomyces cerevisiae: glyceraldehyde-3-phosphate dehydrogenase (phosphorylating) (EC 1.2.1.12).
  forward direction; rate law Noncompetitive inhibition; recombinant; pH 8.5, 25 °C; concentration(Chlorothalonil) 0 to 9.4e-07 M, concentration(NAD+) 0.0004 M, concentration(unknown compound) 1.7e-08 M, concentration(D-Glyceraldehyde 3-phosphate) 0 to 1e-06 M, Ki(Chlorothalonil) 4.2e-07 M
  forward direction; rate law Noncompetitive inhibition; recombinant; pH 8.5, 25 °C; concentration(D-Glyceraldehyde 3-phosphate) 0 to 1e-06 M, concentration(NAD+) 0.0004 M, Ki(Folpet) 4.5e-07 M, concentration(unknown compound) 1.7e-08 M, concentration(Folpet) 0 to 1.34e-06 M
Saccharomyces cerevisiae: glyceraldehyde-3-phosphate dehydrogenase (phosphorylating) (EC 1.2.1.12). Source: Can yeast glycolysis be understood in terms of in vitro kinetics of the constituent enzymes? Testing biochemistry (PMID 10951190).
  forward direction; concentration(D-Glyceraldehyde 3-phosphate) 0.00096 M, Keq 0.045, Km(NAD+) 9e-05 M, Km(NADH) 6e-05 M, concentration(NAD+) 0.0012 M, concentration(NADH) 0.00039 M, Vmax 0.01974 M s^-1, Vmax 0.1092 M s^-1, Km(D-Glyceraldehyde 3-phosphate) 0.00021 M, Km(3-Phospho-D-glyceroyl phosphate) 9.8e-06 M
Saccharomyces cerevisiae: glyceraldehyde-3-phosphate dehydrogenase (phosphorylating) (EC 1.2.1.12). Source: Schemes of flux control in a model of Saccharomyces cerevisiae glycolysis (PMID 12180966).
  forward direction; unknown 1, concentration(NAD+) 0.001503 M, Vmax 1152, concentration(3-Phospho-D-glyceroyl phosphate) 7.369e-07 M, Km(NADH) 6e-05 M, Km(3-Phospho-D-glyceroyl phosphate) 9.8e-06 M, Vmax 6719, Km(NAD+) 9e-05 M, concentration(D-Glyceraldehyde 3-phosphate) 4.518e-05 M, Km(D-Glyceraldehyde 3-phosphate) 0.00021 M, concentration(NADH) 8.671e-05 M
Saccharomyces cerevisiae: glyceraldehyde-3-phosphate dehydrogenase (phosphorylating) (EC 1.2.1.12). Source: Measuring enzyme activities under standardized in vivo-like conditions for systems biology (PMID 20067525).
  reverse direction; Vmax 0.0001083 ± 3.333e-06 mol s^-1 g^-1, concentration(NADH) 0.00015 M
  reverse direction; Vmax 5.333e-05 ± 1.667e-06 mol s^-1 g^-1, concentration(NADH) 0.00015 M
Saccharomyces cerevisiae: glyceraldehyde-3-phosphate dehydrogenase (phosphorylating) (EC 1.2.1.12). Source: A new regulatory principle for in vivo biochemistry: pleiotropic low affinity regulation by the adenine nucleotides--illustrated for the glycolytic enzymes of Saccharomyces cerevisiae (PMID 23856461).
  forward direction; rate law Michaelis-Menten; pH 6.8, 30 °C; concentration(NAD+) 0.005 M, Km(D-Glyceraldehyde 3-phosphate) 0.00045 ± 6e-05 M, Vmax 9.567e-05 ± 8e-05 mol s^-1 g^-1, concentration(D-Glyceraldehyde 3-phosphate) 0 to 0.004 M
  forward direction; activated by Mg2+; inhibited by ATP; rate law Uncompetitive inhibition; pH 6.8, 30 °C; concentration(D-Glyceraldehyde 3-phosphate) 0 to 0.004 M, concentration(ATP) 0.0001 to 0.01 M, Ki(ATP) 0.0059 ± 0.00057 M, concentration(NAD+) 0.005 M, concentration(Mg2+) 0.0001 to 0.01 M
  forward direction; activated by Mg2+; inhibited by ADP; rate law Uncompetitive inhibition; pH 6.8, 30 °C; concentration(ADP) 0.0001 to 0.01 M, Ki(ADP) 0.011 ± 0.0015 M, concentration(D-Glyceraldehyde 3-phosphate) 0 to 0.004 M, concentration(Mg2+) 0.0001 to 0.01 M, concentration(NAD+) 0.005 M
  forward direction; activated by Mg2+; inhibited by AMP; rate law Uncompetitive inhibition; pH 6.8, 30 °C; Ki(AMP) 0.012 ± 0.0018 M, concentration(AMP) 0.0001 to 0.01 M, concentration(Mg2+) 0.0001 to 0.01 M, concentration(NAD+) 0.005 M, concentration(D-Glyceraldehyde 3-phosphate) 0 to 0.004 M
Saccharomyces cerevisiae: glyceraldehyde-3-phosphate dehydrogenase (phosphorylating) (EC 1.2.1.12). Source: Regulation of glyceraldehyde 3-phosphate dehydrogenase by phosphocreatine and adenosine triphosphate. IV. Factors affecting in vivo control of enzymatic activity (PMID 4353270).
  forward direction; inhibited by Phosphocreatine; rate law Inhibition; pH 7.4, 25 °C; concentration(Phosphate) 0.01 M, concentration(Phosphocreatine) 0.0025 to 0.04 M, concentration(NAD+) 0.0006 M, Ki(Phosphocreatine) 0.012 M, concentration(unknown compound) 0.000286 mg/ml, concentration(D-Glyceraldehyde 3-phosphate) 0.0002 M
Saccharomyces cerevisiae: glyceraldehyde-3-phosphate dehydrogenase (phosphorylating) (EC 1.2.1.12), TDH2 (P00358).
  forward direction; Km(3-Phospho-D-glyceroyl phosphate) 9.8e-06 M, concentration(unknown compound) 0 M, kcat 8.633 s^-1, concentration(D-Glyceraldehyde 3-phosphate) 0.0003159 M, concentration(NAD+) 0.001503 M, Km(NADH) 6e-05 M, Km(D-Glyceraldehyde 3-phosphate) 0.00077 M, Km(NAD+) 9e-05 M, Keq 0.005334, concentration(NADH) 8.671e-05 M, concentration(3-Phospho-D-glyceroyl phosphate) 7.369e-07 M
Saccharomyces cerevisiae: glyceraldehyde-3-phosphate dehydrogenase (phosphorylating) (EC 1.2.1.12), TDH2 (P00358). Source: A model of yeast glycolysis based on a consistent kinetic characterisation of all its enzymes (PMID 23831062).
  forward direction; rate law Michaelis-Menten; recombinant; pH 6.5, 30 °C; kcat 8.63 s^-1, concentration(NAD+) 0.002 M, concentration(D-Glyceraldehyde 3-phosphate) 0 to 0.03 M, Km(D-Glyceraldehyde 3-phosphate) 0.00077 M
Saccharomyces cerevisiae: glyceraldehyde-3-phosphate dehydrogenase (phosphorylating) (EC 1.2.1.12), TDH3 (P00359).
  reverse direction; rate law Michaelis-Menten; recombinant; pH 6.5, 30 °C; Km(3-Phospho-D-glyceroyl phosphate) 0.0009089 ± 8.267e-05 M, concentration(H+) 2e-12 to 0.00015 M, concentration(NADH) 2e-12 to 0.00015 M, concentration(unknown compound) 2.643e-08 M, kcat 10.21 ± 0.2503 s^-1, concentration(3-Phospho-D-glyceroyl phosphate) 0 to 0.008333 M
Saccharomyces cerevisiae: glyceraldehyde-3-phosphate dehydrogenase (phosphorylating) (EC 1.2.1.12), TDH3 (P00359).
  forward direction; rate law Michaelis-Menten; recombinant; pH 6.5, 30 °C; concentration(Phosphate) 0.1 M, Km(D-Glyceraldehyde 3-phosphate) 0.0004233 ± 3.906e-05 M, concentration(D-Glyceraldehyde 3-phosphate) 0 to 0.015 M, concentration(unknown compound) 1.85e-08 M, kcat 18.16 ± 0.3217 s^-1, concentration(NAD+) 0.002 M
Saccharomyces cerevisiae: glyceraldehyde-3-phosphate dehydrogenase (phosphorylating) (EC 1.2.1.12), TDH3 (P00359).
  forward direction; concentration(NADH) 8.671e-05 M, Km(3-Phospho-D-glyceroyl phosphate) 0.000909 M, concentration(3-Phospho-D-glyceroyl phosphate) 7.369e-07 M, Keq 0.005334, concentration(unknown compound) 0.004204 M, kcat 18.16 s^-1, concentration(D-Glyceraldehyde 3-phosphate) 0.0003159 M, Km(NAD+) 9e-05 M, Km(NADH) 6e-05 M, Km(D-Glyceraldehyde 3-phosphate) 0.000423 M, concentration(NAD+) 0.001503 M
Saccharomyces cerevisiae: glyceraldehyde-3-phosphate dehydrogenase (phosphorylating) (EC 1.2.1.12), TDH3 (P00359). Source: Hydrolase regulates NAD+ metabolites and modulates cellular redox (PMID 19251690).
  forward direction; inhibited by ADPribose; rate law Competitive inhibition; pH 7.6; concentration(NAD+) 4.3e-05 to 0.000286 M, Km(NAD+) 1.75e-05 ± 3.1e-06 M, Ki(ADPribose) 6.05e-05 ± 1.54e-05 M, concentration(D-Glyceraldehyde 3-phosphate) 0.001 M, concentration(ADPribose) 6e-05 to 0.0003 M
Saccharomyces cerevisiae: glyceraldehyde-3-phosphate dehydrogenase (phosphorylating) (EC 1.2.1.12), TDH3 (P00359). Source: A model of yeast glycolysis based on a consistent kinetic characterisation of all its enzymes (PMID 23831062).
  forward direction; rate law Michaelis-Menten; recombinant; pH 6.5, 30 °C; Km(D-Glyceraldehyde 3-phosphate) 0.000423 ± 3.9e-05 M, kcat 18.2 ± 0.328 s^-1, concentration(D-Glyceraldehyde 3-phosphate) 0 to 0.03 M, concentration(NAD+) 0.002 M
  reverse direction; rate law Michaelis-Menten; recombinant; pH 6.5, 30 °C; concentration(NADH) 0.00015 M, concentration(3-Phospho-D-glyceroyl phosphate) 0 to 0.0083 M, Km(3-Phospho-D-glyceroyl phosphate) 0.000909 M
Saccharomyces cerevisiae: glyceraldehyde-3-phosphate dehydrogenase (phosphorylating) (EC 1.2.1.12), TDH1 (P00360).
  forward direction; rate law Michaelis-Menten; recombinant; pH 6.5, 30 °C; Km(D-Glyceraldehyde 3-phosphate) 0.0004955 ± 3.728e-05 M, kcat 19.12 ± 0.2893 s^-1, concentration(Phosphate) 0.1 M, concentration(NAD+) 0.002 M, concentration(D-Glyceraldehyde 3-phosphate) 0 to 0.015 M, concentration(unknown compound) 1.4e-08 M
Saccharomyces cerevisiae: glyceraldehyde-3-phosphate dehydrogenase (phosphorylating) (EC 1.2.1.12), TDH1 (P00360).
  forward direction; concentration(NAD+) 0.001503 M, Keq 0.005334, concentration(3-Phospho-D-glyceroyl phosphate) 7.369e-07 M, concentration(D-Glyceraldehyde 3-phosphate) 0.0003159 M, Km(3-Phospho-D-glyceroyl phosphate) 9.8e-06 M, Km(NADH) 6e-05 M, Km(NAD+) 9e-05 M, concentration(unknown compound) 0.0003509 M, concentration(NADH) 8.671e-05 M, Km(D-Glyceraldehyde 3-phosphate) 0.000495 M, kcat 19.12 s^-1
Saccharomyces cerevisiae: glyceraldehyde-3-phosphate dehydrogenase (phosphorylating) (EC 1.2.1.12), TDH1 (P00360). Source: A model of yeast glycolysis based on a consistent kinetic characterisation of all its enzymes (PMID 23831062).
  forward direction; rate law Michaelis-Menten; recombinant; pH 6.5, 30 °C; concentration(D-Glyceraldehyde 3-phosphate) 0 to 0.03 M, concentration(NAD+) 0.002 M, kcat 19.1 ± 0.287 s^-1, Km(D-Glyceraldehyde 3-phosphate) 0.000495 ± 3.7e-05 M
Spinacia oleracea: glyceraldehyde-3-phosphate dehydrogenase (phosphorylating) (EC 1.2.1.12). Source: Purification and properties of NAD+-dependent glyceraldehyde-3-phosphate dehydrogenase from spinach leaves (PMID 202324).
  forward direction; tissue leaf; pH 8.4, 25 °C; concentration(D-Glyceraldehyde 3-phosphate) 0.00482 M, Km(NAD+) 0.00025 M, concentration(NAD+) 1e-05 to 0.002 M
  forward direction; tissue leaf; pH 8.4, 25 °C; concentration(NAD+) 0.00266 M, Km(D-Glyceraldehyde 3-phosphate) 0.0004 M, concentration(D-Glyceraldehyde 3-phosphate) 6e-05 to 0.0024 M
Spinacia oleracea: glyceraldehyde-3-phosphate dehydrogenase (NADP+) (phosphorylating) (EC 1.2.1.13).
  reverse direction; rate law Ping Pong Bi Bi; recombinant; pH 7.5, 25 °C; Km(3-Phospho-D-glyceroyl phosphate) 1.2e-05 ± 3e-06 M, kcat/Km(NADH) 2.9e+05 M^-1 s^-1, concentration(NADH) 5e-06 to 0.0003 M, Km(NADH) 0.00014 ± 3.8e-05 M, kcat 41 ± 9 s^-1
Spinacia oleracea: glyceraldehyde-3-phosphate dehydrogenase (NADP+) (phosphorylating) (EC 1.2.1.13), GAPA (P19866), GAPB (P12860), GAPA (P19866). Source: Reductive modification and nonreductive activation of purified spinach chloroplast NADP-dependent glyceraldehyde-3-phosphate dehydrogenase (PMID 8554310).
  reverse direction; tissue leaf; rate law Michaelis-Menten; Vmax 0.0007167 katal g^-1, Km(3-Phospho-D-glyceroyl phosphate) 3.5e-05 ± 8e-06 M, concentration(3-Phospho-D-glyceroyl phosphate) 0 to 5e-05 M, concentration(NADH) 0.0003 M, concentration(unknown compound) 0.06 mg/ml
  reverse direction; tissue leaf; rate law Michaelis-Menten; concentration(NADH) 0.0003 M, concentration(3-Phospho-D-glyceroyl phosphate) 0 to 5e-05 M, Vmax 0.0007833 katal g^-1, concentration(unknown compound) 0.06 mg/ml, Km(3-Phospho-D-glyceroyl phosphate) 2.7e-05 ± 1.3e-05 M
  reverse direction; tissue leaf; rate law Michaelis-Menten; concentration(unknown compound) 0.06 mg/ml, Km(3-Phospho-D-glyceroyl phosphate) 1.6e-05 ± 1e-05 M, concentration(NADH) 0.0003 M, concentration(3-Phospho-D-glyceroyl phosphate) 0 to 5e-05 M, Vmax 0.0009667 katal g^-1
  reverse direction; tissue leaf; rate law Michaelis-Menten; concentration(3-Phospho-D-glyceroyl phosphate) 5e-05 M, concentration(unknown compound) 0.06 mg/ml, Km(NADH) 0.00012 ± 1e-05 M, concentration(NADH) 0 to 0.0002 M, Vmax 0.0007167 katal g^-1
  reverse direction; tissue leaf; rate law Michaelis-Menten; concentration(3-Phospho-D-glyceroyl phosphate) 5e-05 M, concentration(unknown compound) 0.06 mg/ml, concentration(NADH) 0 to 0.0002 M, Vmax 0.0007833 katal g^-1, Km(NADH) 0.00021 ± 2e-05 M
  reverse direction; tissue leaf; rate law Michaelis-Menten; concentration(unknown compound) 0.06 mg/ml, concentration(NADH) 0 to 0.0002 M, Km(NADH) 0.00029 ± 2e-05 M, concentration(3-Phospho-D-glyceroyl phosphate) 5e-05 M, Vmax 0.0009667 katal g^-1
Streptococcus mutans: glyceraldehyde-3-phosphate dehydrogenase (phosphorylating) (EC 1.2.1.12).
  forward direction; rate law Michaelis-Menten; pH 7.5, 30 °C; Vmax 0.005083 to 0.007 mol s^-1 g^-1, concentration(unknown compound) 0.00025 mg/ml, concentration(D-Glyceraldehyde 3-phosphate) 0.001 M, Km(Phosphate) 0.00235 M, concentration(NAD+) 0.001 M
Streptococcus mutans: glyceraldehyde-3-phosphate dehydrogenase (phosphorylating) (EC 1.2.1.12), gapC (Q8DVV3). Source: Separation and properties of NAD+- and NADP+-dependent glyceraldehyde-3-phosphate dehydrogenases from Streptococcus mutans (PMID 33184).
  forward direction; concentration(Phosphate) 0.01 to 0.02 M, concentration(D-Glyceraldehyde 3-phosphate) 0.001 M, concentration(Enzyme) 0.00067 to 0.00467 mg/ml, concentration(NAD+) 0.001 M, Keq 0.53 ± 0.01 M^-1
Streptomyces arenae: glyceraldehyde-3-phosphate dehydrogenase (phosphorylating) (EC 1.2.1.12).
  forward direction; pH 8, 26 °C; concentration(D-Glyceraldehyde 3-phosphate) 0.0004 M, Km(NAD+) 0.00011 M, specific enz. activity 0.001867 katal g^-1, Km(D-Glyceraldehyde 3-phosphate) 0.00025 M, concentration(NAD+) 0.002 M
  forward direction; pH 8, 26 °C; concentration(unknown compound) 0.0004 M, Km(D-Glyceraldehyde 3-phosphate) 0.0001 M, Km(NAD+) 0.00012 M, specific enz. activity 0.00055 katal g^-1, concentration(NAD+) 0.002 M
Synechocystis sp.: glyceraldehyde-3-phosphate dehydrogenase (NAD(P)+) (phosphorylating) (EC 1.2.1.59).
  forward direction; pH 8.2, 30 °C; concentration(D-Glyceraldehyde 3-phosphate) 0.001 M, Vmax 1.167e-07 ± 1.667e-08 mol/s, Km(NAD+) 3e-05 ± 5e-06 M
  forward direction; recombinant; pH 8.2, 30 °C; Km(NAD+) 3e-05 ± 5e-06 M, concentration(D-Glyceraldehyde 3-phosphate) 0.001 M, Vmax 1.167e-07 ± 1.667e-08 mol/s
  forward direction; pH 8.2, 30 °C; Km(D-Glyceraldehyde 3-phosphate) 0.00027 ± 3e-05 M, concentration(D-Glyceraldehyde 3-phosphate) 0 to 0.001 M, Vmax 2.833e-07 ± 3.333e-08 mol/s
  forward direction; recombinant; pH 8.2, 30 °C; concentration(D-Glyceraldehyde 3-phosphate) 0 to 0.001 M, Vmax 2.833e-07 ± 3.333e-08 mol/s, Km(D-Glyceraldehyde 3-phosphate) 0.00027 ± 3e-05 M
  reverse direction; pH 8.2, 30 °C; Km(NADH) 1e-05 ± 1e-06 M, Vmax 7.5e-08 ± 6.667e-09 mol/s
Ustilago maydis: glyceraldehyde-3-phosphate dehydrogenase (phosphorylating) (EC 1.2.1.12), GAPD (P09317). Source: Glycolysis in Ustilago maydis (PMID 18803552).
  forward direction; concentration(NAD+) 0.001 M, concentration(D-Glyceraldehyde 3-phosphate) 0.003 M, Vmax 6.667e-06 ± 1.667e-06 mol s^-1 g^-1
  forward direction; concentration(NAD+) 0.001 M, Vmax 2.667e-05 ± 1.167e-05 mol s^-1 g^-1, concentration(D-Glyceraldehyde 3-phosphate) 0.003 M, Vmax 1.5e-05 ± 1.667e-06 mol s^-1 g^-1, Vmax 8.333e-06 ± 1.667e-06 mol s^-1 g^-1, Vmax 1e-05 ± 1.667e-06 mol s^-1 g^-1
Zymomonas mobilis: glyceraldehyde-3-phosphate dehydrogenase (phosphorylating) (EC 1.2.1.12), gap (P09316). Source: Isolation and properties of the glycolytic enzymes from Zymomonas mobilis. The five enzymes from glyceraldehyde-3-phosphate dehydrogenase through to pyruvate kinase (PMID 3026343).
  reverse direction; Vmax 0.003417 mol s^-1 g^-1, concentration(NADH) 0.00015 M

Reaction: D-Glyceraldehyde 3-phosphate + Phosphate + NAD+ <-> NADH + H+ + 3-Phospho-D-glyceroyl phosphate (SABIO-RK)